(GlcNAc)2(Man)9(Asn)1 (cpd21508) in ModelSEED biochemistry

KEGG G00011

Formed in:
- H2O + (Glc)1(GlcNAc)2(Man)9(Asn)1 <=> D-Glucose + (GlcNAc)2(Man)9(Asn)1 (rxn39574)
Consumed in:
- 4 H2O + (GlcNAc)2(Man)9(Asn)1 <=> 4 D-Mannose + (GlcNAc)2(Man)5(Asn)1 (rxn31491)
- H2O + (GlcNAc)2(Man)9(Asn)1 <=> D-Mannose + (GlcNAc)2(Man)8(Asn)1 (rxn39765)
- GDP-mannose + (GlcNAc)2(Man)9(Asn)1 <=> GDP + (GlcNAc)2(Man)8(Asn)1 (rxn39783)